4-Oxoglutaramate (cpd03303) in ModelSEED biochemistry

formula C5H6NO4, charge -1, mass 144.0; SMILES NC(=O)C(=O)CCC(=O)[O-]; InChIKey UGKYJAWJZICPEX-UHFFFAOYSA-M

Synonyms: 4-Ketoglutaramate

KEGG C05572; MetaCyc 4-OXOGLUTARAMATE; BiGG 4ogm

Formed in:
- 4-Imidazolone-5-propanoate => NH3 + Formate + 4-Oxoglutaramate (rxn02984)
- H2O + O2 + 2 H+ + 4-Imidazolone-5-propanoate => NH3 + Formate + 4-Oxoglutaramate (rxn11487)
- 3 H2O + 4-Imidazolone-5-propanoate + A <=> NH3 + Formate + 4-Oxoglutaramate + AH2 (rxn11597)
- 3 H2O + 2 NAD + 4-Imidazolone-5-propanoate <=> 2 NADH + NH3 + Formate + 4-Oxoglutaramate (rxn35320)
- H2O + 4-Imidazolone-5-propanoate => NH3 + Formate + 4-Oxoglutaramate (rxn39455)
- H2O + O2 + 4-Imidazolone-5-propanoate + Donor-H2 <=> NH3 + Formate + 4-Oxoglutaramate + Acceptor (rxn47273)
Consumed in:
- H2O + 4-Oxoglutaramate => NH3 + 2-Oxoglutarate (rxn00201)